Organism: Aspergillus nidulans (strain FGSC A4 / ATCC 38163 / CBS 112.46 / NRRL 194 / M139) (Emericella nidulans)

Sub-pathway: L-alanine and anthranilate from L-kynurenine
Step 1 of 1: Kynureninase 1, gene bna5-1, UniProt Q5B0H8, EC 3.7.1.3
  L-kynurenine + H2O = anthranilate + L-alanine + H(+) [RHEA:16813]
  3-hydroxy-L-kynurenine + H2O = 3-hydroxyanthranilate + L-alanine + H(+) [RHEA:25143]
  Cofactors: pyridoxal 5'-phosphate
  Location: Cytoplasm
  Function: Catalyzes the cleavage of L-kynurenine (L-Kyn) and L-3-hydroxykynurenine (L-3OHKyn) into anthranilic acid (AA) and 3-hydroxyanthranilic acid (3-OHAA), respectively.
  Evidence for the pathway: by sequence model
Step 1 of 1: Kynureninase 2, gene bna5-2, UniProt Q5BC73, EC 3.7.1.3
  L-kynurenine + H2O = anthranilate + L-alanine + H(+) [RHEA:16813]
  3-hydroxy-L-kynurenine + H2O = 3-hydroxyanthranilate + L-alanine + H(+) [RHEA:25143]
  Cofactors: pyridoxal 5'-phosphate
  Location: Cytoplasm
  Evidence for the pathway: by sequence model

Pathway: L-kynurenine degradation (amino-acid degradation) in Aspergillus nidulans (strain FGSC A4 / ATCC 38163 / CBS 112.46 / NRRL 194 / M139) (Emericella nidulans).
